One subsystem of iEC1344_C, a genome-scale metabolic model of Escherichia coli C: 318 reactions and 239 genes (part 1 of 2).
The model file names no subsystems; reactions are grouped by the subsystem or pathway that their identifiers have in BiGG, VMH, KEGG or MetaCyc, so a group may be only a fragment of its pathway.

- 1,2-Diacyl-sn-glycerol (didodecanoyl, n-C12:0) [periplasm] => 1,2-Diacyl-sn-glycerol (didodecanoyl, n-C12:0) [cytosol]. 1,2 diacylglycerol transport via flipping (periplasm to cytoplasm, n-C12:0), no gene assigned. MetaNetX MNXR94675.
- 1,2-Diacyl-sn-glycerol (ditetradecanoyl, n-C14:0) [periplasm] => 1,2-Diacyl-sn-glycerol (ditetradecanoyl, n-C14:0) [cytosol]. 1,2 diacylglycerol transport via flipping (periplasm to cytoplasm, n-C14:0), no gene assigned. MetaNetX MNXR94676.
- 1,2-Diacyl-sn-glycerol (ditetradec-7-enoyl, n-C14:1) [periplasm] => 1,2-Diacyl-sn-glycerol (ditetradec-7-enoyl, n-C14:1) [cytosol]. 1,2 diacylglycerol transport via flipping (periplasm to cytoplasm, n-C14:1), no gene assigned. MetaNetX MNXR94677.
- 1,2-Diacyl-sn-glycerol (dihexadecanoyl, n-C16:0) [periplasm] => 1,2-Diacyl-sn-glycerol (dihexadecanoyl, n-C16:0) [cytosol]. 1,2 diacylglycerol transport via flipping (periplasm to cytoplasm, n-C16:0), no gene assigned. MetaNetX MNXR94678.
- 1,2-Diacyl-sn-glycerol (dihexadec-9-enoyl, n-C16:1) [periplasm] => 1,2-Diacyl-sn-glycerol (dihexadec-9-enoyl, n-C16:1) [cytosol]. 1,2 diacylglycerol transport via flipping (periplasm to cytoplasm, n-C16:1), no gene assigned. MetaNetX MNXR94679.
- 1,2-Diacyl-sn-glycerol (dioctadecanoyl, n-C18:0) [periplasm] => 1,2-Diacyl-sn-glycerol (dioctadecanoyl, n-C18:0) [cytosol]. 1,2 diacylglycerol transport via flipping (periplasm to cytoplasm, n-C18:0), no gene assigned. MetaNetX MNXR94680.
- 1,2-Diacyl-sn-glycerol (dioctadec-11-enoyl, n-C18:1) [periplasm] => 1,2-Diacyl-sn-glycerol (dioctadec-11-enoyl, n-C18:1) [cytosol]. 1,2 diacylglycerol transport via flipping (periplasm to cytoplasm, n-C18:1), no gene assigned. MetaNetX MNXR94681.
- (R)-Propane-1,2-diol [periplasm] <=> (R)-Propane-1,2-diol [cytosol]. (R)-Propane-1,2-diol facilitated transport (periplasm), no gene assigned. MetaNetX MNXR94683.
- (S)-Propane-1,2-diol [periplasm] <=> (S)-Propane-1,2-diol [cytosol]. (S)-Propane-1,2-diol facilitated transport (periplasm), no gene assigned. MetaNetX MNXR94684.
- 2,3-diaminopropionate [periplasm] + H+ [periplasm] => 2,3-diaminopropionate [cytosol] + H+ [cytosol]. 2,3-diaminopropionate transport in via proton symport, no gene assigned. MetaNetX MNXR94727.
- 2-dodecanoyl-sn-glycerol 3-phosphate [periplasm] => 2-dodecanoyl-sn-glycerol 3-phosphate [cytosol]. 2-Acyl-sn-glycero-3-phosphatidate (n-C12:0) transporter via facilitated diffusion (periplasm), encoded by LplT. MetaNetX MNXR94743.
- 2-tetradecanoyl-sn-glycerol 3-phosphate [periplasm] => 2-tetradecanoyl-sn-glycerol 3-phosphate [cytosol]. 2-Acyl-sn-glycero-3-phosphatidate (n-C14:0) transporter via facilitated diffusion (periplasm), encoded by LplT. MetaNetX MNXR94744.
- 2-tetradec-7-enoyl-sn-glycerol 3-phosphate [periplasm] => 2-tetradec-7-enoyl-sn-glycerol 3-phosphate [cytosol]. 2-Acyl-sn-glycero-3-phosphatidate (n-C14:1) transporter via facilitated diffusion (periplasm), encoded by LplT. MetaNetX MNXR94745.
- 2-hexadecanoyl-sn-glycerol 3-phosphate [periplasm] => 2-hexadecanoyl-sn-glycerol 3-phosphate [cytosol]. 2-Acyl-sn-glycero-3-phosphatidate (n-C16:0) transporter via facilitated diffusion (periplasm), encoded by LplT. MetaNetX MNXR94746.
- 2-hexadec-9-enoyl-sn-glycerol 3-phosphate [periplasm] => 2-hexadec-9-enoyl-sn-glycerol 3-phosphate [cytosol]. 2-Acyl-sn-glycero-3-phosphatidate (n-C16:1) transporter via facilitated diffusion (periplasm), encoded by LplT. MetaNetX MNXR94747.
- 2-octadecanoyl-sn-glycerol 3-phosphate [periplasm] => 2-octadecanoyl-sn-glycerol 3-phosphate [cytosol]. 2-Acyl-sn-glycero-3-phosphatidate (n-C18:0) transporter via facilitated diffusion (periplasm), encoded by LplT. MetaNetX MNXR94748.
- 2-octadec-11-enoyl-sn-glycerol 3-phosphate [periplasm] => 2-octadec-11-enoyl-sn-glycerol 3-phosphate [cytosol]. 2-Acyl-sn-glycero-3-phosphatidate (n-C18:1) transporter via facilitated diffusion (periplasm), encoded by LplT. MetaNetX MNXR94749.
- 2-Acyl-sn-glycero-3-phosphoethanolamine (n-C12:0) [periplasm] => 2-Acyl-sn-glycero-3-phosphoethanolamine (n-C12:0) [cytosol]. 2-Acyl-sn-glycero-3-phosphoethanolamine (n-C12:0) transporter via facilitated diffusion (periplasm), encoded by LplT. MetaNetX MNXR94750.
- 2-Acyl-sn-glycero-3-phosphoethanolamine (n-C14:0) [periplasm] => 2-Acyl-sn-glycero-3-phosphoethanolamine (n-C14:0) [cytosol]. 2-Acyl-sn-glycero-3-phosphoethanolamine (n-C14:0) transporter via facilitated diffusion (periplasm), encoded by LplT. MetaNetX MNXR94751.
- 2-Acyl-sn-glycero-3-phosphoethanolamine (n-C14:1) [periplasm] => 2-Acyl-sn-glycero-3-phosphoethanolamine (n-C14:1) [cytosol]. 2-Acyl-sn-glycero-3-phosphoethanolamine (n-C14:1) transporter via facilitated diffusion (periplasm), encoded by LplT. MetaNetX MNXR94752.
- 2-Acyl-sn-glycero-3-phosphoethanolamine (n-C16:0) [periplasm] => 2-Acyl-sn-glycero-3-phosphoethanolamine (n-C16:0) [cytosol]. 2-Acyl-sn-glycero-3-phosphoethanolamine (n-C16:0) transporter via facilitated diffusion (periplasm), encoded by LplT. MetaNetX MNXR94753.
- 2-Acyl-sn-glycero-3-phosphoethanolamine (n-C16:1) [periplasm] => 2-Acyl-sn-glycero-3-phosphoethanolamine (n-C16:1) [cytosol]. 2-Acyl-sn-glycero-3-phosphoethanolamine (n-C16:1) transporter via facilitated diffusion (periplasm), encoded by LplT. MetaNetX MNXR94754.
- 2-Acyl-sn-glycero-3-phosphoethanolamine (n-C18:0) [periplasm] => 2-Acyl-sn-glycero-3-phosphoethanolamine (n-C18:0) [cytosol]. 2-Acyl-sn-glycero-3-phosphoethanolamine (n-C18:0) transporter via facilitated diffusion (periplasm), encoded by LplT. MetaNetX MNXR94755.
- 2-Acyl-sn-glycero-3-phosphoethanolamine (n-C18:1) [periplasm] => 2-Acyl-sn-glycero-3-phosphoethanolamine (n-C18:1) [cytosol]. 2-Acyl-sn-glycero-3-phosphoethanolamine (n-C18:1) transporter via facilitated diffusion (periplasm), encoded by LplT. MetaNetX MNXR94756.
- 2-Acyl-sn-glycero-3-phosphoglycerol (n-C12:0) [periplasm] => 2-Acyl-sn-glycero-3-phosphoglycerol (n-C12:0) [cytosol]. 2-Acyl-sn-glycero-3-phosphoglycerol (n-C12:0) transporter via facilitated diffusion (periplasm), encoded by LplT. MetaNetX MNXR94764.
- 2-Acyl-sn-glycero-3-phosphoglycerol (n-C14:0) [periplasm] => 2-Acyl-sn-glycero-3-phosphoglycerol (n-C14:0) [cytosol]. 2-Acyl-sn-glycero-3-phosphoglycerol (n-C14:0) transporter via facilitated diffusion (periplasm), encoded by LplT. MetaNetX MNXR94765.
- 2-Acyl-sn-glycero-3-phosphoglycerol (n-C14:1) [periplasm] => 2-Acyl-sn-glycero-3-phosphoglycerol (n-C14:1) [cytosol]. 2-Acyl-sn-glycero-3-phosphoglycerol (n-C14:1) transporter via facilitated diffusion (periplasm), encoded by LplT. MetaNetX MNXR94766.
- 2-Acyl-sn-glycero-3-phosphoglycerol (n-C16:0) [periplasm] => 2-Acyl-sn-glycero-3-phosphoglycerol (n-C16:0) [cytosol]. 2-Acyl-sn-glycero-3-phosphoglycerol (n-C16:0) transporter via facilitated diffusion (periplasm), encoded by LplT. MetaNetX MNXR94767.
- 2-Acyl-sn-glycero-3-phosphoglycerol (n-C16:1) [periplasm] => 2-Acyl-sn-glycero-3-phosphoglycerol (n-C16:1) [cytosol]. 2-Acyl-sn-glycero-3-phosphoglycerol (n-C16:1) transporter via facilitated diffusion (periplasm), encoded by LplT. MetaNetX MNXR94768.
- 2-Acyl-sn-glycero-3-phosphoglycerol (n-C18:0) [periplasm] => 2-Acyl-sn-glycero-3-phosphoglycerol (n-C18:0) [cytosol]. 2-Acyl-sn-glycero-3-phosphoglycerol (n-C18:0) transporter via facilitated diffusion (periplasm), encoded by LplT. MetaNetX MNXR94769.
- 2-Acyl-sn-glycero-3-phosphoglycerol (n-C18:1) [periplasm] => 2-Acyl-sn-glycero-3-phosphoglycerol (n-C18:1) [cytosol]. 2-Acyl-sn-glycero-3-phosphoglycerol (n-C18:1) transporter via facilitated diffusion (periplasm), encoded by LplT. MetaNetX MNXR94770.
- 3-Hydroxypropanoate [cytosol] + H+ [cytosol] => 3-Hydroxypropanoate [periplasm] + H+ [periplasm]. 3-hydroxypropionate transport via proton symport (periplasm), no gene assigned. MetaNetX MNXR94905.
- Acetoacetate [periplasm] + H+ [periplasm] <=> Acetoacetate [cytosol] + H+ [cytosol]. Acetoacetate transport via proton symport  (periplasm), encoded by AtoE. MetaNetX MNXR95207.
- Acetaldehyde [periplasm] <=> Acetaldehyde [cytosol]. Acetaldehyde reversible transport (periplasm), spontaneous (no gene). MetaNetX MNXR95212.
- N-Acetyl-D-glucosamine [periplasm] + Phosphoenolpyruvate [cytosol] => N-Acetyl-D-glucosamine 6-phosphate [cytosol] + Pyruvate [cytosol]. N-Acetyl-D-glucosamine transport via PEP:Pyr PTS  (periplasm), encoded by (Crr and PtsG and PtsH and PtsI) or (NagE and PtsH and PtsI). MetaNetX MNXR95253.
- H+ [periplasm] + Pyruvate [periplasm] <=> H+ [cytosol] + Pyruvate [cytosol]. Pyruvate reversible transport via proton symport (periplasm), no gene assigned. MetaNetX MNXR103385.
- 5-Dehydro-D-gluconate [periplasm] + H+ [periplasm] <=> 5-Dehydro-D-gluconate [cytosol] + H+ [cytosol]. 5-Dehydro-D-gluconate transport via proton symport, reversible (periplasm), encoded by IdnT. Rhea 28820, 28822; MetaNetX MNXR95066.
- N-Acetyl-D-mannosamine [periplasm] + Phosphoenolpyruvate [cytosol] => N-Acetyl-D-mannosamine 6-phosphate [cytosol] + Pyruvate [cytosol]. N-acetyl-D-mannosamine transport via PTS  (periplasm), encoded by ManX and ManY and ManZ and PtsH and PtsI. MetaNetX MNXR95275.
- N-Acetylmuramate [periplasm] + Phosphoenolpyruvate [cytosol] => N-acetylmuramate 6-phosphate [cytosol] + Pyruvate [cytosol]. N-acetylmuramate transport via PEP:Pyr PTS (periplasm), encoded by Crr and MurP and PtsH and PtsI. MetaNetX MNXR95278.
- N-Acetylneuraminate [periplasm] + H+ [periplasm] => N-Acetylneuraminate [cytosol] + H+ [cytosol]. N-acetylneuraminate proton symport (periplasm), encoded by NanT. Rhea 28990, 28989; MetaNetX MNXR95291.
- 5-Methylthio-D-ribose [cytosol] + H+ [cytosol] => 5-Methylthio-D-ribose [periplasm] + H+ [periplasm]. 5-Methylthio-D-ribose transport via proton symport (periplasm), no gene assigned. MetaNetX MNXR95090.
- 2-Oxoglutarate [periplasm] + H+ [periplasm] <=> 2-Oxoglutarate [cytosol] + H+ [cytosol]. 2-oxoglutarate reversible transport via symport (periplasm), encoded by KgtP. Rhea 29011, 29013; MetaNetX MNXR95661.
- O-Acetyl-L-serine [cytosol] => O-Acetyl-L-serine [periplasm]. O-Acetyl-L-serine export via facilitated transport, encoded by EamB or EamA. Rhea 29659, 29660; MetaNetX MNXR95416.
- D-Alanyl-D-alanine [periplasm] + ATP [cytosol] + H2O [cytosol] => ADP [cytosol] + D-Alanyl-D-alanine [cytosol] + H+ [cytosol] + Phosphate [cytosol]. D-alanyl-D-alanine (DalaDala) transport via ABC system (periplasm), encoded by (DdpA and DdpB and DdpC and DdpD and DdpF) or (DppA and DppB and DppC and DppD and DppF). MetaNetX MNXR95677.
- Acetate [periplasm] + H+ [periplasm] <=> Acetate [cytosol] + H+ [cytosol]. Acetate reversible transport via proton symport (periplasm), no gene assigned. MetaNetX MNXR95429.
- Acetate [periplasm] + Sodium [periplasm] => Acetate [cytosol] + Sodium [cytosol]. Na+/Acetate symport (periplasm), encoded by ActP. MetaNetX MNXR95430.
- L-Alanine [periplasm] + ATP [cytosol] + H2O [cytosol] => ADP [cytosol] + L-Alanine [cytosol] + H+ [cytosol] + Phosphate [cytosol]. L-alanine transport via ABC system (periplasm), encoded by LivF and LivG and LivH and LivJ and LivM. MetaNetX MNXR95703.
- L-Alanine [periplasm] + H+ [periplasm] <=> L-Alanine [cytosol] + H+ [cytosol]. L-alanine transport in via proton symport (periplasm), no gene assigned. Rhea 29446, 29444; MetaNetX MNXR95704.
- L-Alanine [periplasm] + H+ [periplasm] => L-Alanine [cytosol] + H+ [cytosol]. L-alanine transport in via proton symport (periplasm), encoded by CycA. Rhea 29446, 29444; MetaNetX MNXR95704.
- Adenine [periplasm] + H+ [periplasm] <=> Adenine [cytosol] + H+ [cytosol]. Adenine transport via proton symport (reversible) (periplasm), encoded by XanP or PurP. Rhea 28722, 28720; MetaNetX MNXR95446.
- L-Alanine [periplasm] + Sodium [periplasm] => L-Alanine [cytosol] + Sodium [cytosol]. L-alanine transport in via sodium symport (periplasm), encoded by YaaJ. Rhea 29286, 29283; MetaNetX MNXR95692.
- Adenosine [periplasm] + H+ [periplasm] => Adenosine [cytosol] + H+ [cytosol]. Adenosine transport in via proton symport (periplasm), encoded by NupG or NupC. Rhea 29988, 29990; MetaNetX MNXR95461.
- Adenosylcobalamin [periplasm] + ATP [cytosol] + H2O [cytosol] => Adenosylcobalamin [cytosol] + ADP [cytosol] + H+ [cytosol] + Phosphate [cytosol]. Adenosylcobalamin transport via ABC system (periplasm), encoded by BtuC and BtuD and BtuF. MetaNetX MNXR95471.
- Allantoin [periplasm] + H+ [periplasm] <=> Allantoin [cytosol] + H+ [cytosol]. Allantoin transport in via proton symport (periplasm), encoded by YbbW. MetaNetX MNXR95770.
- D-Allose [periplasm] + ATP [cytosol] + H2O [cytosol] => ADP [cytosol] + D-Allose [cytosol] + H+ [cytosol] + Phosphate [cytosol]. D-allose transport via ABC system (periplasm), encoded by AlsA and AlsB and AlsC. MetaNetX MNXR95775.
- L-Aspartate [periplasm] + ATP [cytosol] + H2O [cytosol] => ADP [cytosol] + L-Aspartate [cytosol] + H+ [cytosol] + Phosphate [cytosol]. L-aspartate transport via ABC system (periplasm) (EC 3.6.3.21), encoded by GltI and GltJ and GltK and GltL. Rhea 29039, 29040; MetaNetX MNXR96103.
- L-Aspartate [periplasm] + H+ [periplasm] <=> L-Aspartate [cytosol] + H+ [cytosol]. L-aspartate transport in via proton symport (periplasm), no gene assigned. MetaNetX MNXR96106.
- L-Aspartate [periplasm] + 2 H+ [periplasm] => L-Aspartate [cytosol] + 2 H+ [cytosol]. Aspartate transport via proton symport (2 H) (periplasm), encoded by DctA. Rhea 29288, 29289; MetaNetX MNXR96104.
- L-Aspartate [periplasm] + 3 H+ [periplasm] => L-Aspartate [cytosol] + 3 H+ [cytosol]. L-asparate transport via proton symport (3 H) (periplasm), encoded by DcuA or DcuB. MetaNetX MNXR96105.
- L-Aspartate [periplasm] + H+ [periplasm] => L-Aspartate [cytosol] + H+ [cytosol]. L-aspartate transport in via proton symport (periplasm), encoded by GltP. MetaNetX MNXR96106.
- Beta-Alanine [periplasm] + H+ [periplasm] => Beta-Alanine [cytosol] + H+ [cytosol]. Beta-alanine transport in via proton symport (periplasm), encoded by CycA. Rhea 29460, 29459; MetaNetX MNXR96212.
- ATP [cytosol] + Cys Gly [periplasm] + H2O [cytosol] => ADP [cytosol] + Cys Gly [cytosol] + H+ [cytosol] + Phosphate [cytosol]. L-Cysteinylglycine (Cys-Gly) transport via ABC system (periplasm), encoded by DppA and DppB and DppC and DppD and DppF. MetaNetX MNXR96656.
- ATP [cytosol] + Choline [periplasm] + H2O [cytosol] => ADP [cytosol] + Choline [cytosol] + H+ [cytosol] + Phosphate [cytosol]. Choline transport via ABC system (periplasm), encoded by YehW and YehX and YehY and OsmF. Rhea 38715, 38718; MetaNetX MNXR96691.
- Choline [periplasm] + H+ [periplasm] => Choline [cytosol] + H+ [cytosol]. Choline transport via proton symport (periplasm), encoded by BetT or YeaV. Rhea 28843, 28845; MetaNetX MNXR96692.
- Biotin [periplasm] + H+ [periplasm] => Biotin [cytosol] + H+ [cytosol]. Biotin transport via proton symport (periplasm), no gene assigned. MetaNetX MNXR96334.
- N,N'-diacetylchitobiose [periplasm] + Phosphoenolpyruvate [cytosol] => Diacetylchitobiose-6-phosphate [cytosol] + Pyruvate [cytosol]. Chitobiose transport via PEP:Pyr PTS (periplasm), encoded by PtsI. MetaNetX MNXR138170.
- ATP [cytosol] + Butanesulfonate [periplasm] + H2O [cytosol] => ADP [cytosol] + Butanesulfonate [cytosol] + H+ [cytosol] + Phosphate [cytosol]. Butanesulfonate transport via ABC system (periplasm), encoded by (SsuA and SsuB and SsuC) or (TauA and TauB and TauC). MetaNetX MNXR96350.
- Citrate [cytosol] + H+ [periplasm] => Citrate [periplasm] + H+ [cytosol]. Citrate transport out via proton antiport (periplasm), no gene assigned. MetaNetX MNXR96747.
- Butyrate (n-C4:0) [periplasm] + H+ [periplasm] <=> Butyrate (n-C4:0) [cytosol] + H+ [cytosol]. Butyrate transport via proton symport, reversible (periplasm), encoded by AtoE. MetaNetX MNXR96353.
- ATP [cytosol] + Cobinamide [periplasm] + H2O [cytosol] => ADP [cytosol] + Cobinamide [cytosol] + H+ [cytosol] + Phosphate [cytosol]. Cobinamide transport via ABC system (uptake, periplasm) (EC 3.6.3.33), encoded by BtuC and BtuD and BtuF. MetaNetX MNXR96467.
- ATP [cytosol] + Cob(I)alamin [periplasm] + H2O [cytosol] => ADP [cytosol] + Cob(I)alamin [cytosol] + H+ [cytosol] + Phosphate [cytosol]. Cob(1)alamin transport via ABC system (periplasm) (EC 3.6.3.33), encoded by BtuC and BtuD and BtuF. MetaNetX MNXR96471.
- CO2 [periplasm] <=> CO2 [cytosol]. CO2 transporter via diffusion (periplasm), spontaneous (no gene). MetaNetX MNXR96810.
- ATP [cytosol] + Coprogen [periplasm] + H2O [cytosol] => ADP [cytosol] + Coprogen [cytosol] + H+ [cytosol] + Phosphate [cytosol]. Coprogen transport via ABC system (periplasm), encoded by FhuB and FhuC and FhuD. MetaNetX MNXR96873.
- ATP [cytosol] + L-Carnitine [periplasm] + H2O [cytosol] => ADP [cytosol] + L-Carnitine [cytosol] + H+ [cytosol] + Phosphate [cytosol]. L-carnitine transport via ABC system (periplasm), encoded by ProV and ProW and ProX. Rhea 38719, 38722; MetaNetX MNXR96905.
- L-Carnitine [periplasm] + H+ [periplasm] <=> L-Carnitine [cytosol] + H+ [cytosol]. L-carnitine outward transport (H+ antiport), encoded by ProP. MetaNetX MNXR96907.
- L-Carnitine [periplasm] + Gamma-butyrobetaine [cytosol] => L-Carnitine [cytosol] + Gamma-butyrobetaine [periplasm]. Carnitine/butyrobetaine antiporter (periplasm), encoded by CaiT. Rhea 29427, 29430; MetaNetX MNXR96908.
- Deoxyadenosine [periplasm] + H+ [periplasm] => Deoxyadenosine [cytosol] + H+ [cytosol]. Deoxyadenosine transport in via proton symport (periplasm), encoded by NupG or NupC. Rhea 29982, 29979; MetaNetX MNXR97080.
- Cytosine [periplasm] + H+ [periplasm] => Cytosine [cytosol] + H+ [cytosol]. Cytosine transport in via proton symport (periplasm), encoded by CodB. Rhea 29937, 29935; MetaNetX MNXR96929.
- ATP [cytosol] + Crotonobetaine [periplasm] + H2O [cytosol] => ADP [cytosol] + Crotonobetaine [cytosol] + H+ [cytosol] + Phosphate [cytosol]. Crotonobetaine transport via ABC system (periplasm), encoded by ProV and ProW and ProX. MetaNetX MNXR96938.
- Crotonobetaine [periplasm] + H+ [periplasm] <=> Crotonobetaine [cytosol] + H+ [cytosol]. Cronobetaine outward transport (H+ antiport), encoded by ProP. MetaNetX MNXR96939.
- D-Alanine [periplasm] + H+ [periplasm] => D-Alanine [cytosol] + H+ [cytosol]. D-alanine transport in via proton symport (periplasm), encoded by CycA. Rhea 28903, 28904; MetaNetX MNXR97135.
- Meso-2,6-Diaminoheptanedioate [periplasm] + ATP [cytosol] + H2O [cytosol] => Meso-2,6-Diaminoheptanedioate [cytosol] + ADP [cytosol] + H+ [cytosol] + Phosphate [cytosol]. M-diaminopimelic acid ABC transport (periplasm), no gene assigned. MetaNetX MNXR97146.
- Aerobactin [periplasm] + ATP [cytosol] + H2O [cytosol] => ADP [cytosol] + Aerobactin [cytosol] + H+ [cytosol] + Phosphate [cytosol]. Aerobactin transport via ABC system (periplasm), encoded by FhuB and FhuC and FhuD. MetaNetX MNXR95927.
- Cyanate [periplasm] + H+ [periplasm] => Cyanate [cytosol] + H+ [cytosol]. Cyanate transport via proton symport (periplasm), encoded by CynX. Rhea 29233, 29232; MetaNetX MNXR96962.
- Deoxycytidine [periplasm] + H+ [periplasm] => Deoxycytidine [cytosol] + H+ [cytosol]. Deoxycytidine transport in via proton symport (periplasm), encoded by NupC or NupG. Rhea 29975, 29976; MetaNetX MNXR97209.
- ATP [cytosol] + D-Cysteine [periplasm] + H2O [cytosol] => ADP [cytosol] + D-Cysteine [cytosol] + H+ [cytosol] + Phosphate [cytosol]. D-cysteine uptake via ABC system (periplasm), no gene assigned. MetaNetX MNXR96996.
- 2-Dehydro-3-deoxy-D-gluconate [periplasm] + H+ [periplasm] <=> 2-Dehydro-3-deoxy-D-gluconate [cytosol] + H+ [cytosol]. 2-dehydro-3-deoxy-D-gluconate transport via proton symport, reversible (periplasm), encoded by KdgT. Rhea 29945, 29943; MetaNetX MNXR138207.
- Deoxyguanosine [periplasm] + H+ [periplasm] => Deoxyguanosine [cytosol] + H+ [cytosol]. Deoxyguanosine transport in via proton symport (periplasm), encoded by NupG. MetaNetX MNXR97325.
- Arbutin [periplasm] + Phosphoenolpyruvate [cytosol] => Arbutin 6-phosphate [cytosol] + Pyruvate [cytosol]. Arbutin transport via PEP:Pyr PTS (periplasm), encoded by (BglF and PtsH and PtsI) or (AscF and PtsH and PtsI). Rhea 34944, 34945; MetaNetX MNXR95932.
- Cytidine [periplasm] + H+ [periplasm] => Cytidine [cytosol] + H+ [cytosol]. Cytidine transport in via proton symport (periplasm), encoded by NupC or NupG. Rhea 29986, 29984; MetaNetX MNXR97044.
- Dihydroxyacetone [periplasm] <=> Dihydroxyacetone [cytosol]. Dihydroxyacetone transport via facilitated diffusion (periplasm), no gene assigned. MetaNetX MNXR97367.
- H+ [periplasm] + D-Lactate [periplasm] <=> H+ [cytosol] + D-Lactate [cytosol]. D-lactate transport via proton symport (periplasm), encoded by LldP or GlcA. MetaNetX MNXR97838.
- Deoxyinosine [periplasm] + H+ [periplasm] => Deoxyinosine [cytosol] + H+ [cytosol]. Deoxyinosine transport in via proton symport (periplasm), encoded by NupG. Rhea 29971, 29972; MetaNetX MNXR97465.
- Dimethyl sulfoxide [periplasm] <=> Dimethyl sulfoxide [cytosol]. Dimethyl sulfoxide transport via diffusion (periplasm), spontaneous (no gene). Rhea 29700, 29701; MetaNetX MNXR97533.
- H+ [periplasm] + D-Serine [periplasm] => H+ [cytosol] + D-Serine [cytosol]. D-serine transport in via proton symport (periplasm), encoded by CycA. MetaNetX MNXR97798.
- Deoxyuridine [periplasm] + H+ [periplasm] => Deoxyuridine [cytosol] + H+ [cytosol]. Deoxyuridine transport in via proton symport (periplasm), encoded by NupG or NupC. Rhea 29970, 29969; MetaNetX MNXR97820.
- Ethanolamine [periplasm] + H+ [periplasm] => Ethanolamine [cytosol] + H+ [cytosol]. Ethanolamine transport in via proton symport, no gene assigned. MetaNetX MNXR97975.
- ATP [cytosol] + Ethanesulfonate [periplasm] + H2O [cytosol] => ADP [cytosol] + Ethanesulfonate [cytosol] + H+ [cytosol] + Phosphate [cytosol]. Ethanesulfonate transport via ABC system (periplasm), encoded by SsuA and SsuB and SsuC. MetaNetX MNXR97977.
- Ethanol [periplasm] <=> Ethanol [cytosol]. Ethanol reversible transport via diffusion (periplasm), spontaneous (no gene). Rhea 35269, 35267; MetaNetX MNXR97980.
- D-Fructose 6-phosphate [periplasm] + 2 Phosphate [cytosol] => D-Fructose 6-phosphate [cytosol] + 2 Phosphate [periplasm]. Fructose-6-phosphate transport via phosphate antiport (periplasm), encoded by UhpT. MetaNetX MNXR99079.
- L-Ascorbate [periplasm] + Phosphoenolpyruvate [cytosol] => L-ascorbate-6-phosphate [cytosol] + Pyruvate [cytosol]. L-ascorbate transport via PEP:Pyr PTS (periplasm), encoded by PtsH and PtsI and UlaC and UlaB and UlaA. MetaNetX MNXR138069.
- Formaldehyde [periplasm] <=> Formaldehyde [cytosol]. Formaldehyde transport via diffusion (periplasm), spontaneous (no gene). MetaNetX MNXR99238.
- L-Asparagine [periplasm] + ATP [cytosol] + H2O [cytosol] => ADP [cytosol] + L-Asparagine [cytosol] + H+ [cytosol] + Phosphate [cytosol]. L-asparagine transport via ABC system (periplasm), no gene assigned. MetaNetX MNXR96065.
- L-Asparagine [periplasm] + H+ [periplasm] <=> L-Asparagine [cytosol] + H+ [cytosol]. L-asparagine reversible transport via proton symport (periplasm), encoded by AnsP. MetaNetX MNXR96066.
- Fructoselysine [periplasm] + H+ [periplasm] => Fructoselysine [cytosol] + H+ [cytosol]. Fructoselysine transport via proton symport (periplasm), encoded by FrlA. MetaNetX MNXR99656.
- D-Fructuronate [periplasm] + H+ [periplasm] <=> D-Fructuronate [cytosol] + H+ [cytosol]. D-fructuronate transport via proton symport, reversible (periplasm), encoded by GntP. Rhea 28871, 28873; MetaNetX MNXR99658.
- D-Fructose [periplasm] + Phosphoenolpyruvate [cytosol] => D-Fructose 6-phosphate [cytosol] + Pyruvate [cytosol]. Fructose transport via PEP:Pyr PTS (f6p generating) (periplasm), encoded by ManX and ManY and ManZ and PtsH and PtsI. MetaNetX MNXR99662.
- D-Fructose [periplasm] + Phosphoenolpyruvate [cytosol] => D-Fructose 1-phosphate [cytosol] + Pyruvate [cytosol]. D-fructose transport via PEP:Pyr PTS (periplasm), encoded by FruA and FruB and PtsH and PtsI. MetaNetX MNXR99661.
- Fumarate [periplasm] + 2 H+ [periplasm] => Fumarate [cytosol] + 2 H+ [cytosol]. Fumarate transport via proton symport (2 H) (periplasm), encoded by DctA. Rhea 29332, 29334; MetaNetX MNXR99711.
- Fumarate [periplasm] + 3 H+ [periplasm] => Fumarate [cytosol] + 3 H+ [cytosol]. Fumarate transport via proton symport (3 H) (periplasm), encoded by DcuA or DcuB or DcuC. MetaNetX MNXR99712.
- Enterochelin [cytosol] + H+ [periplasm] => Enterochelin [periplasm] + H+ [cytosol]. Enterochelin transport (secretion), encoded by EntS. Rhea 29435, 29438; MetaNetX MNXR99550.
- Arsenite [cytosol] + ATP [cytosol] + H2O [cytosol] => ADP [cytosol] + Arsenite [periplasm] + H+ [cytosol] + Phosphate [cytosol]. Arsenite efflux via ATP hydrolysis (periplasm) (EC 3.6.3.16), encoded by ArsB. Rhea 11351, 11348; MetaNetX MNXR96072.
- ATP [cytosol] + Sn-Glycero-3-phosphocholine [periplasm] + H2O [cytosol] => ADP [cytosol] + Sn-Glycero-3-phosphocholine [cytosol] + H+ [cytosol] + Phosphate [cytosol]. Sn-glycerol-3-phosphocholine transport via ABC system (periplasm), encoded by UgpA and UgpB and UgpC and UgpE. MetaNetX MNXR99873.
- ATP [cytosol] + Sn-Glycero-3-phosphoethanolamine [periplasm] + H2O [cytosol] => ADP [cytosol] + Sn-Glycero-3-phosphoethanolamine [cytosol] + H+ [cytosol] + Phosphate [cytosol]. Sn-glycerol-3-phosphoethanolamine transport via ABC system (periplasm), encoded by UgpA and UgpB and UgpC and UgpE. MetaNetX MNXR99883.
- ATP [cytosol] + Glycerophosphoglycerol [periplasm] + H2O [cytosol] => ADP [cytosol] + Glycerophosphoglycerol [cytosol] + H+ [cytosol] + Phosphate [cytosol]. Sn-glycerol-3-phosphoglycerol transport via ABC system (periplasm), encoded by UgpA and UgpB and UgpC and UgpE. MetaNetX MNXR99885.
- ATP [cytosol] + Sn-Glycero-3-phospho-1-inositol [periplasm] + H2O [cytosol] => ADP [cytosol] + Sn-Glycero-3-phospho-1-inositol [cytosol] + H+ [cytosol] + Phosphate [cytosol]. Sn-glycerol-3-phosphoethanolamine transport via ABC system (periplasm), encoded by UgpA and UgpB and UgpC and UgpE. MetaNetX MNXR99887.
- ATP [cytosol] + Glycerophosphoserine [periplasm] + H2O [cytosol] => ADP [cytosol] + Glycerophosphoserine [cytosol] + H+ [cytosol] + Phosphate [cytosol]. Sn-glycerol-3-phosphoserine transport via ABC system (periplasm), encoded by UgpA and UgpB and UgpC and UgpE. MetaNetX MNXR99892.
- D-Gluconate [periplasm] + H+ [periplasm] <=> D-Gluconate [cytosol] + H+ [cytosol]. D-gluconate transport via proton symport, reversible (periplasm), encoded by GntP or GntU or GntT or IdnT. Rhea 28834, 28831; MetaNetX MNXR100209.
- D-Glucose 6-phosphate [periplasm] + 2 Phosphate [cytosol] => D-Glucose 6-phosphate [cytosol] + 2 Phosphate [periplasm]. Glucose-6-phosphate transport via phosphate antiport (periplasm), encoded by UhpT. MetaNetX MNXR99913.
- D-Glucarate [periplasm] + H+ [periplasm] <=> D-Glucarate [cytosol] + H+ [cytosol]. D-glucarate transport via proton symport, reversible (periplasm), encoded by GarP or GudP. MetaNetX MNXR100221.
- L-Galactonate [periplasm] + H+ [periplasm] => L-Galactonate [cytosol] + H+ [cytosol]. L-galactonate transport via proton symport (periplasm), encoded by YjjL. Rhea 28823, 28824; MetaNetX MNXR99958.
- D-Galactonate [periplasm] + H+ [periplasm] => D-Galactonate [cytosol] + H+ [cytosol]. D-galactonate transport via proton symport (periplasm), encoded by DgoT. Rhea 29836, 29838; MetaNetX MNXR99960.
- D-Galactarate [periplasm] + H+ [periplasm] <=> D-Galactarate [cytosol] + H+ [cytosol]. D-galactarte transport via proton symport, reversible (periplasm), encoded by GudP or GarP. MetaNetX MNXR99962.
- D-Glucuronate [periplasm] + H+ [periplasm] <=> D-Glucuronate [cytosol] + H+ [cytosol]. D-glucuronate transport via proton symport, reversible (periplasm), encoded by KdgT or ExuT. Rhea 28956, 28958; MetaNetX MNXR100234.
- ATP [cytosol] + D-Glucose [periplasm] + H2O [cytosol] => ADP [cytosol] + D-Glucose [cytosol] + H+ [cytosol] + Phosphate [cytosol]. D-glucose transport via ABC system (periplasm) (EC 3.6.3.17), encoded by MglA and MglB and MglC. MetaNetX MNXR100236.
- D-Glucose [periplasm] + Phosphoenolpyruvate [cytosol] => D-Glucose 6-phosphate [cytosol] + Pyruvate [cytosol]. D-glucose transport via PEP:Pyr PTS (periplasm), encoded by (Crr and MalX and PtsH and PtsI) or (Crr and PtsG and PtsH and PtsI) or (ManX and ManY and ManZ and PtsH and PtsI). MetaNetX MNXR100237.
- D-Glucose [periplasm] + H+ [periplasm] => D-Glucose [cytosol] + H+ [cytosol]. D-glucose transport in via proton symport (periplasm), encoded by GalP. MetaNetX MNXR100238.
- Galactitol [periplasm] + Phosphoenolpyruvate [cytosol] => Galactitol 1-phosphate [cytosol] + Pyruvate [cytosol]. Galactitol transport via PEP:Pyr PTS (periplasm), encoded by GatA and GatB and GatC and PtsH and PtsI. MetaNetX MNXR100018.
- D-Galacturonate [periplasm] + H+ [periplasm] <=> D-Galacturonate [cytosol] + H+ [cytosol]. D-galacturonate transport via proton symport, reversible (periplasm), encoded by ExuT. MetaNetX MNXR100020.
- ATP [cytosol] + D-Galactose [periplasm] + H2O [cytosol] => ADP [cytosol] + D-Galactose [cytosol] + H+ [cytosol] + Phosphate [cytosol]. D-galactose transport via ABC system (periplasm) (EC 3.6.3.17), encoded by (MglA and MglB and MglC) or (YjfF and YtfQ and YtfR and YtfT). MetaNetX MNXR100023.
- ATP [cytosol] + L-Glutamine [periplasm] + H2O [cytosol] => ADP [cytosol] + L-Glutamine [cytosol] + H+ [cytosol] + Phosphate [cytosol]. L-glutamine transport via ABC system (periplasm) (EC 3.6.3.21), encoded by GlnH and GlnP and GlnQ. Rhea 29895, 29897; MetaNetX MNXR100258.
- D-Galactose [periplasm] + H+ [periplasm] => D-Galactose [cytosol] + H+ [cytosol]. D-galactose transport in via proton symport (periplasm), encoded by GalP. Rhea 29019, 29022; MetaNetX MNXR100026.
- D-Glucosamine 6-phosphate [periplasm] + 2 Phosphate [cytosol] => D-Glucosamine 6-phosphate [cytosol] + 2 Phosphate [periplasm]. D-Glucosamine 6-phosphate transport via phosphate antiport (periplasm), encoded by UhpT. MetaNetX MNXR100032.
- D-Glucosamine [periplasm] + Phosphoenolpyruvate [cytosol] => D-Glucosamine 6-phosphate [cytosol] + Pyruvate [cytosol]. D-glucosamine transport via PEP:Pyr PTS (periplasm), encoded by ManX and ManY and ManZ and PtsH and PtsI. MetaNetX MNXR100034.
- ATP [cytosol] + L-Glutamate [periplasm] + H2O [cytosol] => ADP [cytosol] + L-Glutamate [cytosol] + H+ [cytosol] + Phosphate [cytosol]. L-glutamate transport via ABC system (periplasm) (EC 3.6.3.21), encoded by GltI and GltJ and GltK and GltL. Rhea 29038, 29035; MetaNetX MNXR100299.
- 4-Aminobutanoate [cytosol] + L-Glutamate [periplasm] <=> 4-Aminobutanoate [periplasm] + L-Glutamate [cytosol]. 4-aminobutyrate/glutamate antiport (periplasm), encoded by GadC. Rhea 28919, 28920; MetaNetX MNXR100276.
- 4-Aminobutanoate [periplasm] + H+ [periplasm] => 4-Aminobutanoate [cytosol] + H+ [cytosol]. 4-aminobutyrate transport in via proton symport (periplasm), encoded by GabP. Rhea 28916, 28917; MetaNetX MNXR94994.
- L-Glutamate [periplasm] + H+ [periplasm] <=> L-Glutamate [cytosol] + H+ [cytosol]. L-glutamate transport via proton symport, reversible (periplasm), encoded by GltP. MetaNetX MNXR100300.
- L-Glutamate [periplasm] + Sodium [periplasm] => L-Glutamate [cytosol] + Sodium [cytosol]. Na+/glutamate symport (periplasm), encoded by GltS. Rhea 29034, 29033; MetaNetX MNXR100285.
- D-Glyceraldehyde [periplasm] <=> D-Glyceraldehyde [cytosol]. Glyceraldehyde facilitated diffusion (periplasm), encoded by GlpF. MetaNetX MNXR100311.
- ATP [cytosol] + Glycine betaine [periplasm] + H2O [cytosol] => ADP [cytosol] + Glycine betaine [cytosol] + H+ [cytosol] + Phosphate [cytosol]. Glycine betaine transport via ABC system (periplasm), encoded by YehW and YehX and YehY and OsmF. Rhea 32784, 32785; MetaNetX MNXR100314.
- Glycine betaine [periplasm] + H+ [periplasm] => Glycine betaine [cytosol] + H+ [cytosol]. Glycine betaine transport via proton symport (periplasm), encoded by YeaV or ProP. MetaNetX MNXR100315.
- ATP [cytosol] + Glycerol 2-phosphate [periplasm] + H2O [cytosol] => ADP [cytosol] + Glycerol 2-phosphate [cytosol] + H+ [cytosol] + Phosphate [cytosol]. Sn-Glycerol 2-phosphate transport via ABC system (periplasm), encoded by UgpA and UgpB and UgpC and UgpE. Rhea 34761, 34759; MetaNetX MNXR100318.
- Guanine [periplasm] + H+ [periplasm] => Guanine [cytosol] + H+ [cytosol]. Guanine transport in via proton symport (periplasm), encoded by XanP. MetaNetX MNXR100466.
- Guanine [periplasm] <=> Guanine [cytosol]. Guanine transport via diffusion (periplasm), no gene assigned. MetaNetX MNXR100465.
- ATP [cytosol] + Glycerol 3-phosphate [periplasm] + H2O [cytosol] => ADP [cytosol] + Glycerol 3-phosphate [cytosol] + H+ [cytosol] + Phosphate [cytosol]. Sn-Glycerol 3-phosphate transport via ABC system (periplasm) (EC 3.6.3.20), encoded by UgpA and UgpB and UgpC and UgpE. Rhea 21669, 21670; MetaNetX MNXR100320.
- Glycerol 3-phosphate [periplasm] + Phosphate [cytosol] => Glycerol 3-phosphate [cytosol] + Phosphate [periplasm]. Glycerol-3-phosphate : phosphate antiporter (periplasm), encoded by GlpT. Rhea 29016, 29015; MetaNetX MNXR100321.
- (R)-Glycerate [periplasm] + H+ [periplasm] <=> (R)-Glycerate [cytosol] + H+ [cytosol]. D-glycerate transport via proton symport, reversible (periplasm), encoded by GudP or GarP. MetaNetX MNXR100322.
- H2O [periplasm] <=> H2O [cytosol]. H2O transport via diffusion (periplasm), encoded by AqpZ (can also be spontaneous). Rhea 29668, 29669; MetaNetX MNXR98641.
- Glycolate [periplasm] + H+ [periplasm] <=> Glycolate [cytosol] + H+ [cytosol]. Glycolate transport via proton symport, reversible (periplasm), encoded by LldP or GlcA. Rhea 29414, 29413; MetaNetX MNXR100334.
- Hydrogen sulfide [cytosol] => Hydrogen sulfide [periplasm]. H2s transport (periplasm), spontaneous (no gene). MetaNetX MNXR100494.
- Glycolate [periplasm] + Sodium [periplasm] => Glycolate [cytosol] + Sodium [cytosol]. Glycolate transport via sodium symport (periplasm), encoded by ActP. MetaNetX MNXR100335.
- Hydrogen [periplasm] <=> Hydrogen [cytosol]. Hydrogen transport diffusion (periplasm), spontaneous (no gene). MetaNetX MNXR100495.
- Hypoxanthine [periplasm] <=> Hypoxanthine [cytosol]. Hypoxanthine transport (periplasm), no gene assigned. MetaNetX MNXR100749.
- 3-hydroxycinnamic acid [periplasm] + H+ [periplasm] <=> 3-hydroxycinnamic acid [cytosol] + H+ [cytosol]. 3-hydroxycinnamic acid transport via proton symport, reversible (periplasm), encoded by MhpT. MetaNetX MNXR100570.
- H+ [periplasm] + L-Idonate [periplasm] <=> H+ [cytosol] + L-Idonate [cytosol]. L-idonate transport via proton symport, reversible (periplasm) (EC 3.6.3), encoded by IdnT. Rhea 29572, 29573; MetaNetX MNXR100803.
- H+ [periplasm] + Hexanoate (n-C6:0) [periplasm] <=> H+ [cytosol] + Hexanoate (n-C6:0) [cytosol]. Hexanoate transport via proton symport, reversible (periplasm), encoded by AtoE. MetaNetX MNXR100622.
- ATP [cytosol] + H2O [cytosol] + L-Isoleucine [periplasm] => ADP [cytosol] + H+ [cytosol] + L-Isoleucine [cytosol] + Phosphate [cytosol]. L-isoleucine transport via ABC system (periplasm), encoded by LivF and LivG and LivH and LivJ and LivM. Rhea 29820, 29819; MetaNetX MNXR100821.
- H+ [periplasm] + L-Isoleucine [periplasm] <=> H+ [cytosol] + L-Isoleucine [cytosol]. L-isoleucine reversible transport via proton symport (periplasm), encoded by BrnQ. MetaNetX MNXR100822.
- ATP [cytosol] + H2O [cytosol] + L-Histidine [periplasm] => ADP [cytosol] + H+ [cytosol] + L-Histidine [cytosol] + Phosphate [cytosol]. L-histidine transport via ABC system (periplasm) (EC 3.6.3.21), encoded by HisJ and HisM and HisP and HisQ. Rhea 29893, 29894; MetaNetX MNXR100644.
- H+ [periplasm] + L-Histidine [periplasm] <=> H+ [cytosol] + L-Histidine [cytosol]. L-histidine reversible transport via proton symport (periplasm), encoded by AroP. Rhea 37049, 37050; MetaNetX MNXR100645.
- Glycerol [cytosol] <=> Glycerol [periplasm]. Glycerol transport via channel (periplasm), encoded by GlpF (can also be spontaneous). Rhea 29676, 29678; MetaNetX MNXR100343.
- Myo-Inositol [periplasm] + Sodium [periplasm] => Myo-Inositol [cytosol] + Sodium [cytosol]. Na+/myo-inositol symporter (periplasm), encoded by YidK. MetaNetX MNXR100840.
- H+ [periplasm] + Inosine [periplasm] => H+ [cytosol] + Inosine [cytosol]. Inosine transport in via proton symport (periplasm), encoded by NupG. Rhea 29965, 29964; MetaNetX MNXR100850.

Subsystem: Transport, Inner Membrane